An enzyme class
Reactions measured:
- ATP + D-Xylulose <-> ADP + D-Xylulose 5-phosphate

EC 2.7.1.17, xylulokinase (SABIO-RK enzyme)
Other names: ATP:D-xylulose 5-phosphotransferase; xylulokinase (phosphorylating); D-xylulokinase
Class: Transferases > Transferring phosphorous-containing groups > Phosphotransferases with an alcohol group as acceptor